Glycoprotein hormones

Organism: Homo sapiens
Source: Reactome R-HSA-209822

More complex protein hormones have carbohydrate side chains and are called glycoprotein hormones. Hormones in this class are Follicle-stimulating hormone (FSH; follitropin), Luteinizing hormone (LH), Thyroid-stimulating hormone (TSH; thyrotropin) and human chorionic gonadotropin (hCG). The alpha subunit of glycoprotein hormones is a 92 aa peptide and serves as the alpha subunit for FSH, LH, hCG and TSH (Fiddes JC and Goodman HM, 1981). The beta subunits for these hormones are unique and confer biological specificity to them. These two subunits combine via disulphide bonding to produce the mature glycoprotein hormone dimer.
Evidence (PubMed): 6267989, 6286817

Parent pathway: Peptide hormone biosynthesis

Steps (the source gives no order):

1. Follitropin is a heterodimer
Inputs: FSHB + CGA {glycosylated residue at 76, glycosylated residue at 102}
Outputs: Follitropin
Compartment: extracellular region
Positive regulators: ACTIV
Inhibitors (-): INHIB
Follicle-stimulating hormone (FSH, follitropin) is a hormone synthesized and secreted by gonadotropes in the anterior pituitary gland. FSH regulates the reproductive processes of the human body. FSH and Luteinizing hormone (LH) act synergistically in reproduction. In the female ovary, FSH stimulates the growth of immature Graafian follicles to maturation. In males, FSH enhances the production of androgen-binding protein, required for spermatogenesis. Like the other glycoprotein hormones, FSH consists of a common alpha subunit and a unique beta subunit.
Inhibins and activins are two closely related complexes which inhibit and activate respectively, FSH synthesis and secretion (Bilezikjian et al, 2006).
Where:
  Follitropin = complex of FSHB, CGA {glycosylated residue at 76, glycosylated residue at 102}
  ACTIV = any of homoINHB, heteroINHB
  homoINHB = any of INHBA dimer, INHBB dimer, INHBC dimer, INHBE dimer
  INHBA dimer = complex of 2 INHBA
  INHBB dimer = complex of 2 INHBB
  INHBC dimer = complex of 2 INHBC
  INHBE dimer = complex of 2 INHBE
  heteroINHB = complex of 2 INHBs
  INHBs = any of INHBA, INHBB, INHBC, INHBE
  INHIB = complex of INHBs, INHA
Evidence (PubMed): 16885530, 6774759

2. Thyrotropin is a heterodimer
Inputs: TSHB + CGA {glycosylated residue at 76, glycosylated residue at 102}
Outputs: TSH
Compartment: extracellular region
Thyroid-stimulating hormone (TSH, thyrotropin) is a glycopeptide hormone synthesized and secreted by thyrotrope cells in the anterior pituitary gland which regulates the endocrine function of the thyroid gland. Like other glycoprotein hormones, TSH consists of a common alpha subunit and a beta subunit unique to TSH which determines its specificty. TSH binds to TSH receptor to stimulate the release of the hormones thyroxine (T4) and triiodothyronine (T3) (Chin and Habener 1981).
Where:
  TSH = complex of TSHB, CGA {glycosylated residue at 76, glycosylated residue at 102}
Evidence (PubMed): 7215288

3. CGA and CGB3 bind to form Human chorionic gonadotropin (hCG)
Inputs: CGB3 + CGA {glycosylated residue at 76, glycosylated residue at 102}
Outputs: Gonadotropin
Compartment: extracellular region
Human chorionic gonadotropin is a glycoprotein hormone produced in pregnancy. Its role is to maintain progesterone production by preventing the disintegration of the corpus luteum of the ovary and thus sustain the growing foetus (Rull & Laan 2005). Gonadotropin comprises an alpha subunit (CGA), common to the pituitary gonadotropin hormones (LH, FSH and TSH) and a distinct beta subunit (CGB3), unique for each hormone which confers receptor and biological specificity. The subunits are bound by six intrachain disulfide bonds, required for dimer formation (Beebe et al. 1990)
Where:
  Gonadotropin = complex of CGB3, CGA {glycosylated residue at 76, glycosylated residue at 102}
Evidence (PubMed): 1688430, 16123088
Follows, from another pathway: TFAP2A,TFAP2C homodimers stimulate CGA gene expression (in TFAP2 (AP-2) family regulates transcription of growth factors and their receptors); TFAP2A,TFAP2C homodimers stimulate CGB3 gene expression (in TFAP2 (AP-2) family regulates transcription of growth factors and their receptors)

4. Luteinizing hormone is a heterodimer
Inputs: LHB {glycosylated residue at 50} + CGA {glycosylated residue at 76, glycosylated residue at 102}
Outputs: glyco-Lutropin
Compartment: extracellular region
Luteinizing hormone (LH, lutropin) is a hormone produced by the anterior pituitary gland. In females it can trigger ovulation whereas in males it stimulates testosterone production. Like other glycoproteins, lutropin is composed of a common alpha subunit bound to a unique beta subunit (Sairam MR and Li CH, 1975). The beta subunit is responsible for lutropin's interaction with the LH receptor. N-Linked oligosaccharides terminating with the sequence SO(4)-4-GalNAcbeta1,4-GlcNAcbeta1,2-Manalpha are present on the pituitary hormones LH, thyrotropin, and pro-opiomelanocortin. These sulfated structures are essential for their biologic function (Fares 2006).
Where:
  glyco-Lutropin = complex of LHB {glycosylated residue at 50}, CGA {glycosylated residue at 76, glycosylated residue at 102}
Evidence (PubMed): 16527410, 1191677
Leads on, in another pathway, to: CHST8 transfers SO4(2-) from PAPS to glyco-Lutropin (in Reactions specific to the complex N-glycan synthesis pathway)

Members (10): CGA, CGB3, FSHB, INHA, INHBA, INHBB, INHBC, INHBE, LHB, TSHB